JPH3 (Homo sapiens): relations recorded in Comparative Toxicogenomics Database
Pathway Commons computed the links between genes from records about chemicals. Many just mean that two genes share a chemical or a treatment in the cited papers.

JPH3 has its expression controlled by NOG [PMID 27188386].
JPH3 is affected by 2-methylcholine [PMID 21179406]; Arsenic [PMID 25304211]; CGP 52608 [PMID 28238834]; Resveratrol [PMID 23557933]; aflatoxin B1 [PMID 30157460]; all-trans-retinoic acid [PMID 21934132, 23724009]; aristolochic acid A [PMID 33212167]; benzo[a]pyrene [PMID 27901495, 30157460]; benzo[e]pyrene [PMID 30157460]; bisphenol A [PMID 31601247]; cisplatin [PMID 27392435]; coumarin [PMID 35688186]; cyclosporin A [PMID 27989131]; cypermethrin [PMID 27704156]; diallyl disulfide [PMID 36758788]; dorsomorphin [PMID 27188386]; doxorubicin [PMID 29803840]; enniatin [PMID 36016515]; methapyrilene [PMID 30157460]; methylmercury chloride [PMID 28001369]; niclosamide [PMID 36318118]; pentanal [PMID 26079696]; phenylmercury acetate [PMID 26272509, 27188386]; propanal [PMID 26079696]; silicon dioxide [PMID 25895662].
JPH3 is affected by thimerosal [PMID 27188386]; trichostatin A [PMID 24935251]; valproic acid [PMID 25979313, 29154799]; zinc sulfate [PMID 16330358].
JPH3 is in a complex with RORA.